RLI1 (SGD:S000002498)
GO-CAM causal activity model. Organism: Saccharomyces cerevisiae S288C.

Annotated activities:
- RLI1 has iron ion binding [direct assay: PMID 15660134]
- RLI1 acts in ribosome disassembly [direct assay: PMID 24424461]
- RLI1 acts in ribosomal large subunit biogenesis [mutant phenotype: PMID 15277527]
- RLI1 acts in translational termination [genetic interaction: PMID 20062004]
- RLI1 acts in translational initiation [mutant phenotype: PMID 15277527]
- RLI1 acts in ribosomal subunit export from nucleus [mutant phenotype: PMID 15660134]
Other statements:
- RLI1 (located in cytoplasm) [direct assay: PMID 15660134]
- RLI1 (located in nucleus) [direct assay: PMID 15277527]